NHP2: innate immunity interactions
Curated in InnateDB. Organism: Homo sapiens.

- BMI1 physically associates with NHP2 (physical association). coimmunoprecipitation, epithelial cell, prostate gland, PMID 24457600
- RNF2 (RING1B) physically associates with NHP2 (physical association). anti bait coimmunoprecipitation, epithelial cell, prostate gland, PMID 24457600
- SUZ12 physically associates with NHP2 (physical association). anti bait coimmunoprecipitation, epithelial cell, prostate gland, PMID 24457600